tRNA modification: queuosine in Synechococcus elongatus PCC 7942
Subsystem of iJB785, a genome-scale metabolic model of Synechococcus elongatus PCC 7942. It holds 7 reactions and 7 genes.

reaction | equation | compartment | EC | gene rule | PMID
6-carboxy-5,6,7,8-tetrahydropterin synthase | 2-Amino-4-hydroxy-6-(erythro-1,2,3-trihydroxypropyl)dihydropteridine triphosphate + H2O => Acetaldehyde + 6-carboxy-5,6,7,8-tetrahydropterin + H+ + Inorganic triphosphate | cytosol | 4.1.2.50 | SYNPCC7942_RS09915 | -
7-deaza-7-carboxyguanine synthase | 6-carboxy-5,6,7,8-tetrahydropterin + H+ => 7-deaza-7-carboxyguanine + Ammonium | cytosol | 4.3.99.3 | SYNPCC7942_RS06810 | -
7-cyano-7-carbaguanine synthase | ATP + 7-deaza-7-carboxyguanine + Ammonium => ADP + H2O + H+ + Phosphate + 7-cyano-7-carbaguanine | cytosol | 6.3.4.20 | SYNPCC7942_RS06815 | -
7-cyano-7-deazaguanine reductase | 3 H+ + 2 NADPH + 7-cyano-7-carbaguanine => 2 NADP+ + 7-aminomethyl-7-deazaguanine | cytosol | 1.7.1.13 | SYNPCC7942_RS09355 | -
Querine tRNA-ribosyltransferase | 7-aminomethyl-7-deazaguanine => 7-aminomethyl-7-deazaguaninyl tRNA | cytosol | - | SYNPCC7942_RS02325 | -
S-adenosylmethionine:tRNA ribosyltransferase-isomerase | S-Adenosyl-L-methionine + 7-aminomethyl-7-deazaguaninyl tRNA => Adenine + Epoxyquenosine34 tRNA + H+ + L-Methionine | cytosol | - | SYNPCC7942_RS11930 | -
Epoxyqueuosine reductase | Epoxyquenosine34 tRNA + H+ + NADPH => H2O + NADP+ + Quenosine34 tRNA | cytosol | - | SYNPCC7942_RS02695 | -

Genes: SYNPCC7942_RS02325, SYNPCC7942_RS09915, SYNPCC7942_RS06810, SYNPCC7942_RS06815, SYNPCC7942_RS09355, SYNPCC7942_RS11930, SYNPCC7942_RS02695